Rabgef1: innate immunity interactions
Curated in InnateDB. Organism: Mus musculus.

Tal1 interacts with Rabgef1 (physical association; Rabgef1 dna). chromatin immunoprecipitation assay, hematopoietic progenitor cell, hematopoietic cell line, PMID 19346495